Organism: Brucella ovis (strain ATCC 25840 / 63/290 / NCTC 10512)

Sub-pathway: L-histidine from 5-phospho-alpha-D-ribose 1-diphosphate
Step 1 of 9: ATP phosphoribosyltransferase, gene hisG (BOV_A0171), UniProt A5VTT6, EC 2.4.2.17
  1-(5-phospho-beta-D-ribosyl)-ATP + diphosphate = 5-phospho-alpha-D-ribose 1-diphosphate + ATP [RHEA:18473]
  Location: Cytoplasm
  Evidence for the pathway: by sequence model
Step 1 of 9: ATP phosphoribosyltransferase regulatory subunit, gene hisZ (BOV_A0170), UniProt A5VTT5
  Location: Cytoplasm
  Function: Required for the first step of histidine biosynthesis. May allow the feedback regulation of ATP phosphoribosyltransferase activity by histidine.
  Evidence for the pathway: by sequence model
Step 2 of 9: Phosphoribosyl-ATP pyrophosphatase, gene hisE (BOV_2006), UniProt A5VT44, EC 3.6.1.31
  1-(5-phospho-beta-D-ribosyl)-ATP + H2O = 1-(5-phospho-beta-D-ribosyl)-5'-AMP + diphosphate + H(+) [RHEA:22828]
  Location: Cytoplasm
  Evidence for the pathway: by sequence model
Step 4 of 9: 1-(5-phosphoribosyl)-5-[(5-phosphoribosylamino)methylideneamino] imidazole-4-carboxamide isomerase, gene hisA (BOV_2004), UniProt A5VT42, EC 5.3.1.16
  1-(5-phospho-beta-D-ribosyl)-5-[(5-phospho-beta-D-ribosylamino)methylideneamino]imidazole-4-carboxamide = 5-[(5-phospho-1-deoxy-D-ribulos-1-ylimino)methylamino]-1-(5-phospho-beta-D-ribosyl)imidazole-4-carboxamide [RHEA:15469]
  Location: Cytoplasm
  Evidence for the pathway: by sequence model
Step 5 of 9: Imidazole glycerol phosphate synthase subunit HisF, gene hisF (BOV_2005), UniProt A5VT43, EC 4.3.2.10
  5-[(5-phospho-1-deoxy-D-ribulos-1-ylimino)methylamino]-1-(5-phospho-beta-D-ribosyl)imidazole-4-carboxamide + L-glutamine = D-erythro-1-(imidazol-4-yl)glycerol 3-phosphate + 5-amino-1-(5-phospho-beta-D-ribosyl)imidazole-4-carboxamide + L-glutamate + H(+) [RHEA:24793]
  Location: Cytoplasm
  Function: IGPS catalyzes the conversion of PRFAR and glutamine to IGP, AICAR and glutamate. The HisF subunit catalyzes the cyclization activity that produces IGP and AICAR from PRFAR using the ammonia provided by the HisH subunit.
  Evidence for the pathway: by sequence model
Step 6 of 9: Imidazoleglycerol-phosphate dehydratase, gene hisB (BOV_2001), UniProt A5VT39, EC 4.2.1.19
  D-erythro-1-(imidazol-4-yl)glycerol 3-phosphate = 3-(imidazol-4-yl)-2-oxopropyl phosphate + H2O [RHEA:11040]
  Location: Cytoplasm
  Evidence for the pathway: by sequence model
Step 7 of 9: Histidinol-phosphate aminotransferase, gene hisC (BOV_1912), UniProt A5VSV7, EC 2.6.1.9
  L-histidinol phosphate + 2-oxoglutarate = 3-(imidazol-4-yl)-2-oxopropyl phosphate + L-glutamate [RHEA:23744]
  Cofactors: pyridoxal 5'-phosphate
  Evidence for the pathway: by sequence model

Pathway: L-histidine biosynthesis (amino-acid biosynthesis) in Brucella ovis (strain ATCC 25840 / 63/290 / NCTC 10512).
